# glycoprotein 6-alpha-L-fucosyltransferase
KEGG ortholog K00717
Symbol: FUT8
EC: 2.4.1.68

## Reactions catalysed
- GDP-L-fucose + G00015 <=> GDP + Core fucose (R05988)
- GDP-L-fucose + G00014 <=> GDP + G10770 (R09319)

## Pathways
- N-Glycan biosynthesis (map00510)
- Various types of N-glycan biosynthesis (map00513)
- Glycosaminoglycan biosynthesis - keratan sulfate (map00533)
- Metabolic pathways (map01100)
- Transcriptional misregulation in cancer (map05202)

## Modules
- N-glycan biosynthesis, complex type (M00075)

## Diseases
- Congenital disorder of glycosylation with defective fucosylation (H02451)

## Functional classification
- KEGG Orthology (KO) > Brite Hierarchies > Protein families: metabolism > Glycosyltransferases
- Enzymes > 2. Transferases > 2.4  Glycosyltransferases > 2.4.1  Hexosyltransferases > 2.4.1.68  glycoprotein 6-alpha-L-fucosyltransferase
- Glycosyltransferases > Glycan extension > N-Glycan
- Glycosyltransferase reactions [br08203.html] > Fucosyltransferase reactions

## Genes in model organisms
- Homo sapiens (human): FUT8
- Mus musculus (house mouse): Fut8
- Drosophila melanogaster (fruit fly): FucT6
- Caenorhabditis elegans (nematode): fut-8
- Rattus norvegicus (rat): Fut8
- Danio rerio (zebrafish): fut8b, fut8a

## Cross-references
- GO: 0008424
- CAZy: GT23

## References
- Uozumi N et al. Purification and cDNA cloning of porcine brain GDP-L-Fuc:N-acetyl-beta-D-glucosaminide alpha1-->6fucosyltransferase. J Biol Chem 271:27810-7 (1996) PMID:8910378
